A human network variation map (an asterisk marks a variant)

Members
* IGF-IGF1R-PI3K signaling pathway (N00582): IGF1 -> IGF1R -> PI3K -> PIP3 -> AKT -| (TSC1+TSC2) -| RHEB -> MTOR -| EIF4EBP1
* HSV VP11/12 to PI3K signaling pathway (N00583): VP11/12 -> PI3K
* HSV US3 to MTOR signaling pathway (N00584): US3 -| (TSC1+TSC2)
* TLR1/2/4-NFKB signaling pathway (N00435): (TLR1,TLR2,TLR4) -> (TIRAP+MYD88) -> (IRAK4+IRAK1) -> (TRAF6+TAK1+TAB2) -> IKK -> NFKBIA -> NFKB => (TNF,IL6,IL12A,IL12B)
* HSV ICP0 to TLR2/4-NFKB signaling pathway (N00561): ICP0 -| MYD88
* HSV US3 to TLR2/4-NFKB signaling pathway (N00562): US3 -| (TRAF6+TAK1+TAB2)
* TLR3-NFKB signaling pathway (N00563): TLR3 -> TICAM1 -> TRAF6 -> TAK1 -> IKK -> NFKBIA -> NFKB
* HSV US3 to TLR3-NFKB signaling pathway (N00564): US3 -| TLR3
* RIG-I-IRF7/3 signaling pathway (N00469): RNA -> RIGI -> MAVS -> TRAF3 -> (TANK+NAP1+SINTBAD) -> (TBK1+IKBKE) -> (IRF7,IRF3) => (IFNA,IFNB1)
* HSV US11 to RIG-I-like receptor signaling pathway (N00565): US11 -| (RIGI,MDA5)
* HSV UL36USP to RIG-I-like receptor signaling pathway (N00566): UL36USP -| TRAF3
* HSV ICP34.5 to TBK1 signaling pathway (N00567): ICP34.5 -| (TBK1+IKBKE)
* HSV US3 to IRF3 signaling pathway (N00568): US3 -| IRF3
* cGAS-STING signaling pathway (N00395): DNA -> CGAS -> cGAMP -> STING1 -> TBK1 -> IRF3 => (IFNA,IFNB)
* HSV UL41 to cGAS-STING signaling pathway (N00569): UL41 -| CGAS
* HSV ICP0 to cGAS-STING signaling pathway (N00570): ICP0 -| STING1
* Oligoadenylate synthetase (OAS)/RNase L pathway (N00515): OAS -> 2-5A -> RNASEL
* HSV US11 to oligoadenylate synthetase (OAS)/RNase L pathway (N00574): US11 -| OAS
* PKR-eIF2alpha signaling pathway (N00571): EIF2AK2 -> EIF2S1 -| EIF2B
* HSV US11 to PKR-eIF2alpha signaling pathway (N00573): US11 -| EIF2AK2
* HSV ICP34.5 to PKR-eIF2alpha signaling pathway (N00572): ICP34.5 == PPP1C -| EIF2S1
* Classical/Lectin pathway of complement cascade, C5 convertase formation (N01489): C3 -- (C4b+C2a) -> C3b -> (C4b+C2a+C3b)
* HSV gC to alternative pathway of complement cascade (N00589): GC -| C3b
* Type I IFN signaling pathway (N00150): (IFNA,IFNB1) -> (IFNAR1+IFNAR2) -> (JAK1,TYK2) -> (STAT1+STAT2+IRF9) => (IRF7,EIF2AK2)
* HSV UL41/UL13 to IFN signaling pathway (N00576): (UL41,UL13) -> SOCS3 -| JAK1
* HSV UL41 to IFN signaling pathway (N00577): UL41 -| JAK1
* HSV UL41 to IFN signaling pathway (N00578): UL41 -| (STAT1+STAT2+IRF9)
* HSV ICP27 to IFN signaling pathway (N00575): ICP27 -| (STAT1+STAT2+IRF9)
* LIGHT-HVEM-NFKB signaling pathway (N00559): TNFSF14 -> TNFRSF14 -> TRAF2/5 -> IKK -> NFKBIA -> NFKB
* HSV gD to HVEM-NFKB signaling pathway (N00560): GD -> TNFRSF14 -> TRAF2/5 -> IKK -> NFKBIA -> NFKB => (BIRC2,BIRC3,NFKB1,RELA,CCL2)
* Antigen processing and presentation by MHC class I molecules (N00363): TAP1/2 == TAPBP == (PDIA3+CALR) -> (MHCI+B2M)
* HSV ICP47 to antigen processing and presentation by MHC class I molecules (N00581): ICP47 -| TAP1/2
* Antigen processing and presentation by MHC class II molecules (N00590): CD74 -> MHCII
* HSV gB to antigen processing and presentation by MHC class II molecules (N00591): GB -| CD74
* Extrinsic apoptotic pathway (N00145): TNF -> TNFRSF1A -> (RIPK1+TRADD+TRAF2/5) -> FADD -> CASP8 -> (CASP3,CASP7)
* HSV ICP6 to extrinsic apoptotic pathway (N00579): ICP6 -| CASP8
* Crosstalk between extrinsic and intrinsic apoptotic pathways (N00146): (FASLG,TNFSF10) -> (FAS,TNFRSF10B) -> FADD -> (CASP8,CASP10) -> BID -> (BAX,BAK1) -> CYCS == APAF1 -> CASP9 -> (CASP3,CASP7)
* HSV ICP0 to crosstalk between extrinsic and intrinsic apoptotic pathways (N00580): ICP0 -> CASP3
* Intrinsic apoptotic pathway (N00098): (PMAIP1,BBC3,BAD,BCL2L11) -| (BCL2,BCL2L1) -| (BAX,BAK1) -> CYCS == APAF1 -> CASP9 -> (CASP3,CASP7)
* HSV US3 to intrinsic apoptotic pathway (N00585): US3 -| BAD
* Nuclear export of mRNA (N00586): SRPK1 -> SRSF1 == NXF1
* HSV ICP27 to Nuclear export of mRNA (N00587): ICP27 -| SRPK1 -> SRSF1 == NXF1
* HSV ICP0 to p53-mediated transcription (N00592): ICP0 -| TP53
* HSV VP16 to Oct-1-mediated transcription (N00588): (VP16+HCF+POU2F1) => (ICP0,ICP4,ICP22,ICP27,ICP47)

The map described above: Herpes simplex virus 1 (HSV-1)
KEGG network variation map nt06168, Homo sapiens
Category: Disease view; Viral infection

Diseases
* Herpes simplex virus infection (H00365)

Cross-references
* PATH: hsa05168
* GN: T40073
